MNXR143027: Mannotriose (beta-1,4) exchange

Reaction: Mannotriose (beta-1,4) (MNXM147143) [side 1] = Mannotriose (beta-1,4) (MNXM147143) [side 2]
Mass and charge balanced. Transport between compartments.
Compounds:
- Mannotriose (beta-1,4) (MNXM147143; biggM:mantr)

The same reaction in each source database:
- BiGG EX_mantr_e (Mannotriose (beta-1,4) exchange): Mannotriose (beta-1,4) [model boundary] = Mannotriose (beta-1,4) [extracellular]
